CTP biosynthesis via de novo pathway in Sulfurisphaera tokodaii (strain DSM 16993 / JCM 10545 / NBRC 100140 / 7) (Sulfolobus tokodaii)

Class: Pyrimidine metabolism

Sub-pathway: UDP from UMP (UMPK route)
Step 1 of 1: Uridylate kinase, gene pyrH (STK_13000), UniProt Q971S6, EC 2.7.4.22
  UMP + ATP = UDP + ADP [RHEA:24400]
  Regulation: Inhibited by UTP.
  Location: Cytoplasm
  Function: Catalyzes the reversible phosphorylation of UMP to UDP.
  Evidence for the pathway: by sequence model

Sub-pathway: CTP from UDP
Step 2 of 2: CTP synthase, gene pyrG (STK_02370), UniProt Q976E9, EC 6.3.4.2
  UTP + L-glutamine + ATP + H2O = CTP + L-glutamate + ADP + phosphate + 2 H(+) [RHEA:26426]
  L-glutamine + H2O = L-glutamate + NH4(+) [RHEA:15889]
  UTP + NH4(+) + ATP = CTP + ADP + phosphate + 2 H(+) [RHEA:16597]
  Regulation: Allosterically activated by GTP, when glutamine is the substrate; GTP has no effect on the reaction when ammonia is the substrate. The allosteric effector GTP functions by stabilizing the protein conformation that binds the tetrahedral intermediate(s) formed during glutamine hydrolysis. Inhibited by the product CTP, via allosteric rather than competitive inhibition.
  Function: Catalyzes the ATP-dependent amination of UTP to CTP with either L-glutamine or ammonia as the source of nitrogen. Regulates intracellular CTP levels through interactions with the four ribonucleotide triphosphates.
  Evidence for the pathway: by sequence model
